Pathway: phosphatidylethanolamine biosynthesis
Organism: Acinetobacter baumannii (strain ATCC 17978 / DSM 105126 / CIP 53.77 / LMG 1025 / NCDC KC755 / 5377)

Class: Phospholipid metabolism

Sub-pathway: phosphatidylethanolamine from CDP-diacylglycerol
Step 2 of 2: Phosphatidylserine decarboxylase proenzyme, gene psd (A1S_3378), UniProt A3MA23, EC 4.1.1.65
  a 1,2-diacyl-sn-glycero-3-phospho-L-serine + H(+) = a 1,2-diacyl-sn-glycero-3-phosphoethanolamine + CO2 [RHEA:20828]
  Cofactors: pyruvate
  Location: Cell membrane; Peripheral membrane protein
  Evidence for the pathway: by sequence model
